A KEGG ortholog group

[Reactions catalysed]
* Pseudooxynicotine + H2O + 2 Ferricytochrome c <=> 4-Oxo-1-(3-pyridyl)-1-butanone + Methylamine + 2 Ferrocytochrome c + 2 H+ (R10103)

[Pathways]
* Nicotinate and nicotinamide metabolism (map00760)
* Metabolic pathways (map01100)
* Microbial metabolism in diverse environments (map01120)

[Modules]
* Nicotine degradation, pyrrolidine pathway, nicotine => succinate semialdehyde (M00811)

[Functional classification]
* Enzymes > 1. Oxidoreductases > 1.4  Acting on the CH-NH2 group of donors > 1.4.2  With a cytochrome as acceptor > 1.4.2.3  this ortholog

The ortholog described above: pseudooxynicotine dehydrogenase
KEGG ortholog K20158
Symbol: pao
EC: 1.4.2.3

[Cross-references]
* COG: COG1231

[References]
* Qiu J et al. Functional identification of two novel genes from Pseudomonas sp. strain HZN6 involved in the catabolism of nicotine. Appl Environ Microbiol 78:2154-60 (2012) doi:10.1128/AEM.07025-11
* Choudhary V et al. The enzyme pseudooxynicotine amine oxidase from Pseudomonas putida S16 is not an oxidase, but a dehydrogenase. J Biol Chem 298:102251 (2022) doi:10.1016/j.jbc.2022.102251
